EC 1.3.1.2, dihydropyrimidine dehydrogenase (NADP+) (SABIO-RK enzyme)
Other names: 5,6-dihydrouracil:NADP+ 5-oxidoreductase; dihydrothymine dehydrogenase; dihydrouracil dehydrogenase (NADP+); 4,5-dihydrothymine: oxidoreductase; DPD; DHPDH; dehydrogenase, dihydrouracil (nicotinamide adenine dinucleotide phosphate); dihydrouracil dehydrogenase (NADP+); DHU dehydrogenase; hydropyrimidine dehydrogenase; dihydropyrimidine dehydrogenase (NADP+)
Class: Oxidoreductases > Acting on the CH-CH group of donors > With NAD(+) or NADP(+) as acceptor

Reactions measured:
- NADP+ + 5,6-Dihydrouracil <-> H+ + Uracil + NADPH
- NADP+ + 5,6-Dihydrothymine <-> H+ + Thymine + NADPH